1-deoxy-D-xylulose 5-phosphate biosynthesis in Neisseria gonorrhoeae (strain ATCC 700825 / FA 1090)

Class: Metabolic intermediate biosynthesis

Sub-pathway: 1-deoxy-D-xylulose 5-phosphate from D-glyceraldehyde 3-phosphate and pyruvate
Step 1 of 1: 1-deoxy-D-xylulose-5-phosphate synthase, gene dxs (NGO_0036), UniProt Q5FAI2, EC 2.2.1.7
  D-glyceraldehyde 3-phosphate + pyruvate + H(+) = 1-deoxy-D-xylulose 5-phosphate + CO2 [RHEA:12605]
  Cofactors: Mg(2+), thiamine diphosphate
  Evidence for the pathway: by sequence model
